Curated chemical-gene interactions, Comparative Toxicogenomics Database
Organism: Rattus norvegicus

Interactions in context:
- the compound analog inhibits the reaction [Arsenic Trioxide results in increased activity of CASP3 protein] (PMID 20937774)
- the compound analog inhibits the reaction [Manganese Compounds results in increased cleavage of and results in increased activity of CASP3 protein] (PMID 21856324)
- the compound analog inhibits the reaction [Arsenic Trioxide results in increased activity of CASP7 protein] (PMID 20937774)
- the compound analog inhibits the reaction [Cadmium results in increased cleavage of PARP1 protein] (PMID 27658547)
- the compound analog inhibits the reaction [Manganese Compounds results in increased cleavage of and results in increased activity of PRKD1 protein] (PMID 21856324)

Effects on cell and tissue processes:
- the compound analog inhibits the reaction [Cadmium results in increased apoptotic process], in Cerebral Cortex, Neurons, Cells, Cultured (PMID 23741317)
- the compound analog inhibits the reaction [Cadmium results in increased apoptotic process], in Osteoblasts, Cells, Cultured (PMID 25643798)
- the compound analog inhibits the reaction [Cadmium results in increased apoptotic process], in Adrenal Medulla, Cell Line, Tumor (PMID 23880342)
- the compound analog inhibits the reaction [Potassium deficiency results in increased apoptotic process], in Cerebellar Cortex, Neurons (PMID 11750908)
- the compound results in decreased apoptotic process, in Motor Neurons, Cells, Cultured (PMID 9570801)

Compound: benzyloxycarbonyl-valyl-alanyl-aspartic acid (MeSH C517629)
